MNXR114009: L-fucono-1,5-lactone lactonohydrolase

Reaction: L-fucono-1,5-lactone (MNXM16902) + H2O (WATER) = H(+) (MNXM1) + L-fuconate (MNXM736561)
Mass and charge balanced.
Compounds:
- L-fucono-1,5-lactone (MNXM16902; chebi:81457), C6H10O5, charge 0, SMILES C[C@@H]1OC(=O)[C@@H](O)[C@H](O)[C@@H]1O
- H2O (WATER; mnx:WATER), H2O, charge 0, SMILES [H]O[H]
- H(+) (MNXM1; mnx:PROTON), H, charge 1, SMILES [H+]
- L-fuconate (MNXM736561; chebi:21291), C6H11O6, charge -1, SMILES C[C@H](O)[C@@H](O)[C@@H](O)[C@H](O)C(=O)[O-]
EC numbers: 3.1.1.120 (L-fucono-1,5-lactonase)

The same reaction in each source database:
- KEGG R10689 (L-fucono-1,5-lactone lactonohydrolase): L-Fucono-1,5-lactone + H2O <=> L-Fuconate
- MetaCyc RXN-22640: L-fucono-1,5-lactone + H2O => L-fuconate + H+
- Rhea 75219: L-fucono-1,5-lactone + H2O = L-fuconate + H(+)
